Curated chemical-gene interactions, Comparative Toxicogenomics Database (part 2 of 4)
Organism: organism not stated

- [INS protein co-treated with the compound] results in decreased expression of EMC3 mRNA (PMID 22634610)
- [INS protein co-treated with the compound] results in increased expression of EMCN mRNA (PMID 22634610)
- [INS protein co-treated with the compound] results in increased expression of EMILIN1 mRNA (PMID 22634610)
- [INS protein co-treated with the compound] results in increased expression of EMP1 mRNA (PMID 22634610)
- [INS protein co-treated with the compound] results in decreased expression of EMX2 mRNA (PMID 22634610)
- [INS protein co-treated with the compound] results in increased expression of ENO1 mRNA (PMID 22634610)
- [INS protein co-treated with the compound] results in increased expression of EPN2 mRNA (PMID 22634610)
- [INS protein co-treated with the compound] results in decreased expression of ERCC5 mRNA (PMID 22634610)
- [INS protein co-treated with the compound] results in decreased expression of ERI3 mRNA (PMID 22634610)
- [INS protein co-treated with the compound] results in increased expression of ERMAP mRNA (PMID 22634610)
- [INS protein co-treated with the compound] results in decreased expression of ERN1 mRNA (PMID 22634610)
- [INS protein co-treated with the compound] results in increased expression of ESS2 mRNA (PMID 22634610)
- [INS protein co-treated with the compound] results in increased expression of EXO1 mRNA (PMID 22634610)
- [INS protein co-treated with the compound] results in increased expression of EXTL2 mRNA (PMID 22634610)
- [INS protein co-treated with the compound] results in decreased expression of FAU mRNA (PMID 22634610)
- [INS protein co-treated with the compound] results in decreased expression of FBLIM1 mRNA (PMID 22634610)
- [INS protein co-treated with the compound] results in decreased expression of FBXO15 mRNA (PMID 22634610)
- [INS protein co-treated with the compound] results in decreased expression of FBXO3 mRNA (PMID 22634610)
- [INS protein co-treated with the compound] results in decreased expression of FBXW5 mRNA (PMID 22634610)
- [INS protein co-treated with the compound] results in increased expression of FCHO2 mRNA (PMID 22634610)
- [INS protein co-treated with the compound] results in increased expression of FEN1 mRNA (PMID 22634610)
- [INS protein co-treated with the compound] results in decreased expression of FERMT2 mRNA (PMID 22634610)
- [INS protein co-treated with the compound] results in increased expression of FGA mRNA (PMID 22634610)
- [INS protein co-treated with the compound] results in increased expression of FKBP3 mRNA (PMID 22634610)
- [INS protein co-treated with the compound] results in increased expression of FKBP6 mRNA (PMID 22634610)
- [INS protein co-treated with the compound] results in decreased expression of FKBP8 mRNA (PMID 22634610)
- [INS protein co-treated with the compound] results in increased expression of FKBP8 mRNA (PMID 22634610)
- [INS protein co-treated with the compound] results in increased expression of FLRT2 mRNA (PMID 22634610)
- [INS protein co-treated with the compound] results in decreased expression of FMN2 mRNA (PMID 22634610)
- [the compound co-treated with Enalaprilat] results in decreased expression of FN1 mRNA (PMID 18594743)
- [the compound co-treated with Losartan] results in decreased expression of FN1 mRNA (PMID 18594743)
- [INS protein co-treated with the compound] results in increased expression of FNDC7 mRNA (PMID 22634610)
- [INS protein co-treated with the compound] results in decreased expression of FOXK2 mRNA (PMID 22634610)
- [INS protein co-treated with the compound] results in decreased expression of FOXN2 mRNA (PMID 22634610)
- [INS protein co-treated with the compound] results in decreased expression of FOXN3 mRNA (PMID 22634610)
- [INS protein co-treated with the compound] results in decreased expression of FOXN4 mRNA (PMID 22634610)
- [INS protein co-treated with the compound] results in increased expression of FPGS mRNA (PMID 22634610)
- [INS protein co-treated with the compound] results in decreased expression of FTL1 mRNA (PMID 22634610)
- [INS protein co-treated with the compound] results in decreased expression of FUBP1 mRNA (PMID 22634610)
- [INS protein co-treated with the compound] results in increased expression of GALNT10 mRNA (PMID 22634610)
- [INS protein co-treated with the compound] results in increased expression of GALNT3 mRNA (PMID 22634610)
- [INS protein co-treated with the compound] results in decreased expression of GAPVD1 mRNA (PMID 22634610)
- [INS protein co-treated with the compound] results in increased expression of GAPVD1 mRNA (PMID 22634610)
- [INS protein co-treated with the compound] results in increased expression of GAS2L3 mRNA (PMID 22634610)
- [INS protein co-treated with the compound] results in increased expression of GAS6 mRNA (PMID 22634610)
- [INS protein co-treated with the compound] results in increased expression of GATA4 mRNA (PMID 22634610)
- GCG protein results in increased abundance of the compound (PMID 3019152)
- Propranolol inhibits the reaction [GCG protein results in increased abundance of the compound] (PMID 3019152)
- [INS protein co-treated with the compound] results in increased expression of GFPT1 mRNA (PMID 22634610)
- [INS protein co-treated with the compound] results in decreased expression of GGTA1 mRNA (PMID 22634610)
- [INS protein results in decreased abundance of the compound] which results in increased secretion of GH1 protein (PMID 1890151)
- [INS protein co-treated with the compound] results in decreased expression of GIPC1 mRNA (PMID 22634610)
- [INS protein co-treated with the compound] results in increased expression of GJB3 mRNA (PMID 22634610)
- [INS protein co-treated with the compound] results in decreased expression of GJB5 mRNA (PMID 22634610)
- [INS protein co-treated with the compound] results in increased expression of GKAP1 mRNA (PMID 22634610)
- [INS protein co-treated with the compound] results in decreased expression of GLA mRNA (PMID 22634610)
- [INS protein co-treated with the compound] results in increased expression of GLA mRNA (PMID 22634610)
- [INS protein co-treated with the compound] results in increased expression of GLMN mRNA (PMID 22634610)
- GLO1 protein inhibits the reaction [[the compound co-treated with Oxygen deficiency] inhibits the reaction [HIF1A protein binds to NOS3 promoter]] (PMID 18227068)
- GLO1 protein inhibits the reaction [[the compound co-treated with Oxygen deficiency] promotes the reaction [Pyruvaldehyde binds to and results in decreased activity of HIF1A protein]] (PMID 18227068)
- GLO1 protein inhibits the reaction [[the compound co-treated with Oxygen deficiency] results in decreased expression of NOS3 mRNA] (PMID 18227068)
- GLO1 protein inhibits the reaction [[the compound co-treated with Oxygen deficiency] results in decreased expression of NOS3 protein] (PMID 18227068)
- [INS protein co-treated with the compound] results in increased expression of GLS mRNA (PMID 22634610)
- [INS protein co-treated with the compound] results in increased expression of GLUL mRNA (PMID 22634610)
- [INS protein co-treated with the compound] results in decreased expression of GMFB mRNA (PMID 22634610)
- [INS protein co-treated with the compound] results in decreased expression of GNA13 mRNA (PMID 22634610)
- [INS protein co-treated with the compound] results in decreased expression of GNL3 mRNA (PMID 22634610)
- [INS protein co-treated with the compound] results in decreased expression of GNPNAT1 mRNA (PMID 22634610)
- [INS protein co-treated with the compound] results in increased expression of GNPNAT1 mRNA (PMID 22634610)
- [INS protein co-treated with the compound] results in decreased expression of GOLGA4 mRNA (PMID 22634610)
- [INS protein co-treated with the compound] results in decreased expression of GOLM1 mRNA (PMID 22634610)
- [INS protein co-treated with the compound] results in decreased expression of GOSR2 mRNA (PMID 22634610)
- [INS protein co-treated with the compound] results in decreased expression of GPATCH8 mRNA (PMID 22634610)
- [INS protein co-treated with the compound] results in decreased expression of GPRC5C mRNA (PMID 22634610)
- [INS protein co-treated with the compound] results in decreased expression of GSK3B mRNA (PMID 22634610)
- [INS protein co-treated with the compound] results in increased expression of GSK3B mRNA (PMID 22634610)
- [INS protein co-treated with the compound] results in increased expression of GTF2A1 mRNA (PMID 22634610)
- [INS protein co-treated with the compound] results in decreased expression of GTF2H1 mRNA (PMID 22634610)
- [INS protein co-treated with the compound] results in decreased expression of GYG1 mRNA (PMID 22634610)
- [INS protein co-treated with the compound] results in decreased expression of H1-8 mRNA (PMID 22634610)
- [INS protein co-treated with the compound] results in decreased expression of H19 mRNA (PMID 22634610)
- [INS protein co-treated with the compound] results in increased expression of HADH mRNA (PMID 22634610)
- [INS protein co-treated with the compound] results in decreased expression of HBA-A1 mRNA (PMID 22634610)
- [INS protein co-treated with the compound] results in decreased expression of HBB-Y mRNA (PMID 22634610)
- [INS protein co-treated with the compound] results in increased expression of HBP1 mRNA (PMID 22634610)
- [INS protein co-treated with the compound] results in decreased expression of HDC mRNA (PMID 22634610)
- [the compound co-treated with Oxygen deficiency] inhibits the reaction [HIF1A protein binds to NOS3 promoter] (PMID 18227068)
- [INS protein co-treated with the compound] results in decreased expression of HINT1 mRNA (PMID 22634610)
- [INS protein co-treated with the compound] results in decreased expression of HIP1R mRNA (PMID 22634610)
- [INS protein co-treated with the compound] results in increased expression of HMGCS1 mRNA (PMID 22634610)
- [INS protein co-treated with the compound] results in increased expression of HMOX2 mRNA (PMID 22634610)
- [INS protein co-treated with the compound] results in increased expression of HNRNPC mRNA (PMID 22634610)
- [INS protein co-treated with the compound] results in increased expression of HOMER1 mRNA (PMID 22634610)
- [INS protein co-treated with the compound] results in increased expression of HS1BP3 mRNA (PMID 22634610)
- [INS protein co-treated with the compound] results in increased expression of HSD17B12 mRNA (PMID 22634610)
- [INS protein co-treated with the compound] results in increased expression of HSD3B1 mRNA (PMID 22634610)
- [INS protein co-treated with the compound] results in decreased expression of HSF5 mRNA (PMID 22634610)
- [INS protein co-treated with the compound] results in increased expression of HSF5 mRNA (PMID 22634610)
- [INS protein co-treated with the compound] results in decreased expression of HSP90AA1 mRNA (PMID 22634610)
- [INS protein co-treated with the compound] results in increased expression of HSP90AA1 mRNA (PMID 22634610)
- [INS protein co-treated with the compound] results in decreased expression of HSP90AB1 mRNA (PMID 22634610)
- [INS protein co-treated with the compound] results in increased expression of HSP90AB1 mRNA (PMID 22634610)
- [INS protein co-treated with the compound] results in increased expression of HSPA14 mRNA (PMID 22634610)
- [INS protein co-treated with the compound] results in decreased expression of HSPD1 mRNA (PMID 22634610)
- [INS protein co-treated with the compound] results in increased expression of HSPD1 mRNA (PMID 22634610)
- [INS protein co-treated with the compound] results in decreased expression of HUNK mRNA (PMID 22634610)
- [INS protein co-treated with the compound] results in increased expression of IARS2 mRNA (PMID 22634610)
- the compound promotes the reaction [TNF protein results in increased expression of ICAM1 protein] (PMID 19136606)
- isoangustone A inhibits the reaction [the compound results in increased expression of ICAM1 mRNA] (PMID 21367880)
- [INS protein co-treated with the compound] results in decreased expression of ID2 mRNA (PMID 22634610)
- [INS protein co-treated with the compound] results in decreased expression of IFRG15 mRNA (PMID 22634610)
- [INS protein co-treated with the compound] results in decreased expression of IFT20 mRNA (PMID 22634610)
- [INS protein co-treated with the compound] results in increased expression of IGF1 mRNA (PMID 22634610)
- [INS protein co-treated with the compound] results in decreased expression of IGF2BP1 mRNA (PMID 22634610)
- [INS protein co-treated with the compound] results in increased expression of IGF2BP1 mRNA (PMID 22634610)
- [INS protein co-treated with the compound] results in increased expression of ILDR1 mRNA (PMID 22634610)
- [INS protein co-treated with the compound] results in increased expression of ING1 mRNA (PMID 22634610)
- [INS protein co-treated with the compound] results in decreased expression of ING4 mRNA (PMID 22634610)
- [INS protein co-treated with the compound] results in increased expression of ING4 mRNA (PMID 22634610)
- Adenosine Triphosphate affects the reaction [the compound results in increased secretion of INS protein] (PMID 18273840)
- Catechin inhibits the reaction [the compound results in decreased susceptibility to INS protein] (PMID 24262486)
- [the compound co-treated with INS protein] results in increased expression of PTEN protein (PMID 18303120)
- [INS protein co-treated with the compound] results in decreased expression of INTS3 mRNA (PMID 22634610)
- [INS protein co-treated with the compound] results in decreased expression of IRF1 mRNA (PMID 22634610)
- [INS protein co-treated with the compound] results in decreased expression of ITGB5 mRNA (PMID 22634610)
- [INS protein co-treated with the compound] results in decreased expression of IVNS1ABP mRNA (PMID 22634610)
- [INS protein co-treated with the compound] results in decreased expression of JAK2 mRNA (PMID 22634610)
- [INS protein co-treated with the compound] results in decreased expression of KAT2B mRNA (PMID 22634610)
- [INS protein co-treated with the compound] results in decreased expression of KDM2B mRNA (PMID 22634610)
- [INS protein co-treated with the compound] results in decreased expression of KDM6B mRNA (PMID 22634610)
- [INS protein co-treated with the compound] results in decreased expression of KGD4 mRNA (PMID 22634610)
- [INS protein co-treated with the compound] results in decreased expression of KIF14 mRNA (PMID 22634610)
- [INS protein co-treated with the compound] results in decreased expression of KIF23 mRNA (PMID 22634610)
- [INS protein co-treated with the compound] results in decreased expression of KIF3A mRNA (PMID 22634610)
- [INS protein co-treated with the compound] results in decreased expression of KLHL23 mRNA (PMID 22634610)
- [INS protein co-treated with the compound] results in decreased expression of KLHL24 mRNA (PMID 22634610)
- [INS protein co-treated with the compound] results in decreased expression of KMT5C mRNA (PMID 22634610)
- [INS protein co-treated with the compound] results in decreased expression of KPNA3 mRNA (PMID 22634610)
- [INS protein co-treated with the compound] results in decreased expression of KRCC1 mRNA (PMID 22634610)
- [INS protein co-treated with the compound] results in decreased expression of L2HGDH mRNA (PMID 22634610)
- [INS protein co-treated with the compound] results in decreased expression of LARP7 mRNA (PMID 22634610)
- [INS protein co-treated with the compound] results in decreased expression of LEMD3 mRNA (PMID 22634610)
- [INS protein co-treated with the compound] results in decreased expression of LGALS1 mRNA (PMID 22634610)
- [INS protein co-treated with the compound] results in decreased expression of LGALS8 mRNA (PMID 22634610)
- [INS protein co-treated with the compound] results in decreased expression of LIMS2 mRNA (PMID 22634610)
- [INS protein co-treated with the compound] results in decreased expression of LINGO1 mRNA (PMID 22634610)
- [INS protein co-treated with the compound] results in decreased expression of LRCH2 mRNA (PMID 22634610)
- [INS protein co-treated with the compound] results in decreased expression of LRRC17 mRNA (PMID 22634610)
- [INS protein co-treated with the compound] results in decreased expression of LRRC40 mRNA (PMID 22634610)
- [INS protein co-treated with the compound] results in decreased expression of LSM14A mRNA (PMID 22634610)
- [INS protein co-treated with the compound] results in decreased expression of LSM7 mRNA (PMID 22634610)
- [INS protein co-treated with the compound] results in decreased expression of LSR mRNA (PMID 22634610)
- [INS protein co-treated with the compound] results in decreased expression of MAK mRNA (PMID 22634610)
- [INS protein co-treated with the compound] results in decreased expression of MAP1LC3B mRNA (PMID 22634610)
- [INS protein co-treated with the compound] results in decreased expression of MAP2K2 mRNA (PMID 22634610)
- [INS protein co-treated with the compound] results in decreased expression of MAPK3 mRNA (PMID 22634610)
- [INS protein co-treated with the compound] results in decreased expression of MAPK8 mRNA (PMID 22634610)
- [INS protein co-treated with the compound] results in decreased expression of MARCHF6 mRNA (PMID 22634610)
- [INS protein co-treated with the compound] results in decreased expression of MBTD1 mRNA (PMID 22634610)
- [INS protein co-treated with the compound] results in decreased expression of ME1 mRNA (PMID 22634610)
- [INS protein co-treated with the compound] results in decreased expression of METAP1 mRNA (PMID 22634610)
- [INS protein co-treated with the compound] results in decreased expression of MFNG mRNA (PMID 22634610)
- [INS protein co-treated with the compound] results in decreased expression of MGRN1 mRNA (PMID 22634610)
- [INS protein co-treated with the compound] results in decreased expression of MIB1 mRNA (PMID 22634610)
- [INS protein co-treated with the compound] results in decreased expression of MICU2 mRNA (PMID 22634610)
- [INS protein co-treated with the compound] results in decreased expression of MIER3 mRNA (PMID 22634610)
- [INS protein co-treated with the compound] results in decreased expression of MKNK2 mRNA (PMID 22634610)
- [INS protein co-treated with the compound] results in decreased expression of MOB1B mRNA (PMID 22634610)
- [INS protein co-treated with the compound] results in decreased expression of MORF4L1 mRNA (PMID 22634610)
- [INS protein co-treated with the compound] results in decreased expression of MOV10 mRNA (PMID 22634610)
- [INS protein co-treated with the compound] results in decreased expression of MPZL1 mRNA (PMID 22634610)
- [INS protein co-treated with the compound] results in decreased expression of MRPS6 mRNA (PMID 22634610)
- [INS protein co-treated with the compound] results in decreased expression of MTA2 mRNA (PMID 22634610)
- [INS protein co-treated with the compound] results in decreased expression of MTA3 mRNA (PMID 22634610)
- [INS protein co-treated with the compound] results in decreased expression of MTDH mRNA (PMID 22634610)
- [INS protein co-treated with the compound] results in decreased expression of MTERF1 mRNA (PMID 22634610)
- [INS protein co-treated with the compound] results in decreased expression of MTHFD2 mRNA (PMID 22634610)
- [INS protein co-treated with the compound] results in decreased expression of MTMR12 mRNA (PMID 22634610)
- [INS protein co-treated with the compound] results in decreased expression of MVD mRNA (PMID 22634610)
- [INS protein co-treated with the compound] results in decreased expression of MXD4 mRNA (PMID 22634610)
- [INS protein co-treated with the compound] results in decreased expression of MYPOP mRNA (PMID 22634610)
- [INS protein co-treated with the compound] results in decreased expression of NBR1 mRNA (PMID 22634610)
- [INS protein co-treated with the compound] results in decreased expression of NCBP2 mRNA (PMID 22634610)
- [INS protein co-treated with the compound] results in decreased expression of NCOA4 mRNA (PMID 22634610)
- [INS protein co-treated with the compound] results in decreased expression of NCOR1 mRNA (PMID 22634610)
- [INS protein co-treated with the compound] results in decreased expression of NDRG1 mRNA (PMID 22634610)
- [INS protein co-treated with the compound] results in decreased expression of NDUFB11 mRNA (PMID 22634610)
- [INS protein co-treated with the compound] results in decreased expression of NELFCD mRNA (PMID 22634610)
- [INS protein co-treated with the compound] results in decreased expression of NIF3L1 mRNA (PMID 22634610)
- [INS protein co-treated with the compound] results in decreased expression of NRF1 mRNA (PMID 22634610)
- [INS protein co-treated with the compound] results in decreased expression of NRK mRNA (PMID 22634610)
- [INS protein co-treated with the compound] results in decreased expression of NSFL1C mRNA (PMID 22634610)
- [INS protein co-treated with the compound] results in decreased expression of NSUN2 mRNA (PMID 22634610)
- [INS protein co-treated with the compound] results in decreased expression of NTRK1 mRNA (PMID 22634610)
- [INS protein co-treated with the compound] results in decreased expression of NUBP1 mRNA (PMID 22634610)
- [INS protein co-treated with the compound] results in decreased expression of NUDCD1 mRNA (PMID 22634610)
- [INS protein co-treated with the compound] results in decreased expression of NUDCD3 mRNA (PMID 22634610)
- [INS protein co-treated with the compound] results in decreased expression of NUP205 mRNA (PMID 22634610)
- [INS protein co-treated with the compound] results in decreased expression of NUP37 mRNA (PMID 22634610)
- [INS protein co-treated with the compound] results in decreased expression of OPA1 mRNA (PMID 22634610)
- [INS protein co-treated with the compound] results in decreased expression of ORC6 mRNA (PMID 22634610)
- [INS protein co-treated with the compound] results in decreased expression of PABPC1 mRNA (PMID 22634610)
- [INS protein co-treated with the compound] results in decreased expression of PAWR mRNA (PMID 22634610)
- [INS protein co-treated with the compound] results in decreased expression of PCK2 mRNA (PMID 22634610)
- [INS protein co-treated with the compound] results in decreased expression of PCNX1 mRNA (PMID 22634610)
- [INS protein co-treated with the compound] results in decreased expression of PDAP1 mRNA (PMID 22634610)
- [INS protein co-treated with the compound] results in decreased expression of PEF1 mRNA (PMID 22634610)
- [INS protein co-treated with the compound] results in decreased expression of PEX19 mRNA (PMID 22634610)
- [INS protein co-treated with the compound] results in decreased expression of PFKL mRNA (PMID 22634610)
- [INS protein co-treated with the compound] results in decreased expression of PGRMC1 mRNA (PMID 22634610)
- [INS protein co-treated with the compound] results in decreased expression of PHF7 mRNA (PMID 22634610)
- [INS protein co-treated with the compound] results in decreased expression of PHIP mRNA (PMID 22634610)
- [INS protein co-treated with the compound] results in decreased expression of PI4KA mRNA (PMID 22634610)
- [INS protein co-treated with the compound] results in decreased expression of PIGYL mRNA (PMID 22634610)
- [INS protein co-treated with the compound] results in decreased expression of PIK3C2G mRNA (PMID 22634610)
- [INS protein co-treated with the compound] results in decreased expression of PIKFYVE mRNA (PMID 22634610)
- [INS protein co-treated with the compound] results in decreased expression of PLCG1 mRNA (PMID 22634610)
- [INS protein co-treated with the compound] results in decreased expression of PLD1 mRNA (PMID 22634610)
- [INS protein co-treated with the compound] results in decreased expression of PMM1 mRNA (PMID 22634610)
- [INS protein co-treated with the compound] results in decreased expression of POLE3 mRNA (PMID 22634610)
- [INS protein co-treated with the compound] results in decreased expression of POLR1C mRNA (PMID 22634610)
- [INS protein co-treated with the compound] results in decreased expression of POLR2J mRNA (PMID 22634610)
- [INS protein co-treated with the compound] results in decreased expression of PPIA mRNA (PMID 22634610)
- [INS protein co-treated with the compound] results in decreased expression of PPIP5K2 mRNA (PMID 22634610)
- [INS protein co-treated with the compound] results in decreased expression of PPP1R15A mRNA (PMID 22634610)
- [INS protein co-treated with the compound] results in decreased expression of PRDX1 mRNA (PMID 22634610)
- [INS protein co-treated with the compound] results in decreased expression of PRKCD mRNA (PMID 22634610)
- [INS protein co-treated with the compound] results in decreased expression of PRPF6 mRNA (PMID 22634610)
- [INS protein co-treated with the compound] results in decreased expression of PRR3 mRNA (PMID 22634610)
- [INS protein co-treated with the compound] results in decreased expression of PRTG mRNA (PMID 22634610)
- [INS protein co-treated with the compound] results in decreased expression of PSENEN mRNA (PMID 22634610)
- [INS protein co-treated with the compound] results in decreased expression of PSMB2 mRNA (PMID 22634610)
- [INS protein co-treated with the compound] results in decreased expression of PSMB5 mRNA (PMID 22634610)
- [INS protein co-treated with the compound] results in decreased expression of PSMB6 mRNA (PMID 22634610)
- [INS protein co-treated with the compound] results in decreased expression of PTBP2 mRNA (PMID 22634610)
- [INS protein co-treated with the compound] results in decreased expression of PTK2 mRNA (PMID 22634610)
- [INS protein co-treated with the compound] results in decreased expression of PTP4A2 mRNA (PMID 22634610)
- [INS protein co-treated with the compound] results in decreased expression of QRICH2 mRNA (PMID 22634610)
- [INS protein co-treated with the compound] results in decreased expression of QTRT1 mRNA (PMID 22634610)
- [INS protein co-treated with the compound] results in decreased expression of RAB35 mRNA (PMID 22634610)
- [INS protein co-treated with the compound] results in decreased expression of RAB3GAP2 mRNA (PMID 22634610)
- [INS protein co-treated with the compound] results in decreased expression of RACK1 mRNA (PMID 22634610)
- [INS protein co-treated with the compound] results in decreased expression of RAN mRNA (PMID 22634610)
- [INS protein co-treated with the compound] results in decreased expression of RAP1B mRNA (PMID 22634610)
- [INS protein co-treated with the compound] results in decreased expression of RAPH1 mRNA (PMID 22634610)
- [INS protein co-treated with the compound] results in decreased expression of RASA3 mRNA (PMID 22634610)
- [INS protein co-treated with the compound] results in decreased expression of RBBP7 mRNA (PMID 22634610)
- [INS protein co-treated with the compound] results in decreased expression of RBM17 mRNA (PMID 22634610)
- [INS protein co-treated with the compound] results in decreased expression of RBM19 mRNA (PMID 22634610)
- [INS protein co-treated with the compound] results in decreased expression of RBM38 mRNA (PMID 22634610)
- [INS protein co-treated with the compound] results in decreased expression of RBMS2 mRNA (PMID 22634610)
- [INS protein co-treated with the compound] results in decreased expression of RER1 mRNA (PMID 22634610)
- [INS protein co-treated with the compound] results in decreased expression of RHOU mRNA (PMID 22634610)
- [INS protein co-treated with the compound] results in decreased expression of RMND5A mRNA (PMID 22634610)
- [INS protein co-treated with the compound] results in decreased expression of RNF121 mRNA (PMID 22634610)
- [INS protein co-treated with the compound] results in decreased expression of RNF144A mRNA (PMID 22634610)
- [INS protein co-treated with the compound] results in decreased expression of RNF14 mRNA (PMID 22634610)

Compound: Glucose (MeSH D005947)
